EC 3.1.6.11: disulfoglucosamine-6-sulfatase (BRENDA)
Reaction: 2-N,6-O-disulfo-D-glucosamine + H2O = 2-N-sulfo-D-glucosamine + sulfate
Class: Hydrolases > Acting on ester bonds > Sulfuric-ester hydrolases
Synonyms: N-sulfoglucosamine-6-sulfatase, glucosaminil 6-sulfatase, mollusc N-sulfoglucosaminidase, 6,N-disulfoglucosamine 6-O-sulfohydrolase, O,N-disulfoglucosamine O-sulfatase
MetaCyc pathways: heparin degradation

Dietrich, C.P.; Silva, M.E.; Michelacci, Y.M. Sequential degradation of heparin in Flavobacterium heparinum. Purification and properties of five enzymes involved in heparin degradation (1973), J. Biol. Chem., 248, 6408-6415.
Organisms: Pedobacter heparinus
Substrates and products: glucosamine-2,6-disulfate + H2O -> glucosamine-6-sulfate + SO42- (substrate yielded from enzymatic degradation of heparin); glucosamine-N-sulfate + H2O -> glucosamine + SO42-
Purification: partial

Medeiros, M.G.; Ferreira, T.M.; Leite, E.L.; Toma, L.; Dietrich, C.P.; Nader, H.B. New pathway of heparan sulphate degradation. Iduronate sulphatase and N-sulphoglucosamine 6-sulphatase act on the polymer chain prior to depolymerisation by a N-sulpho-glucosaminidase and glycuronidases in the mollusc Tagelus gibbus (1998), Comp. Biochem. Physiol. B, 119, 539-547.
Organisms: Tagelus gibbus
Protein: mollusc
Natural substrates and products: heparan sulfate + H2O -> ?
Source tissue: soft body part
Names used: glucosaminil 6-sulfatase; mollusc N-sulfoglucosaminidase

Weissmann, B.; Chao, H.; Chow, P. A glucosamine O,N-disulfate O-sulfohydrolase with a probable role in mammalian catabolism of heparan sulfate (1980), Biochem. Biophys. Res. Commun., 97, 827-833.
Organisms: Bos taurus
Protein: cow
Natural substrates and products: heparan sulfate + H2O -> ?
Substrates and products: (glucosamine O,N-disulfate)-(iduronic acid O-sulfate)-(3H-anhydromannitol O-sulfate) + H2O -> ? (substrate prepared from degradation products of heparin); methyl glycoside 6-O-sulfate + H2O -> ?; methyl-2-sulfamino2-deoxy-alpha-D-glucopyranoside 3-sulfate + H2O -> ?; methyl-2-sulfamino2-deoxy-alpha-D-glucopyranoside 6-sulfate + H2O -> ?
Inhibitors (-): NaCl (0.16 M 50% inhibition); PO43- (0.2 mM 22% inhibition); SO32- (0.2 mM 97% inhibition); SO42- (0.2 mM 43% inhibition)
Ki: 0.16 mM for NaCl
Source tissue: kidney
pH optimum: 4.1
Purification: partial

Dietrich, C.P. Enzymic degradation of heparin. A sulphamidase and a sulphoesterase from Flavobacterium heparinum (1969), Biochem. J., 111, 91-95.
Organisms: Pedobacter heparinus